CAPN1: pathway-derived functional interactions
Reactome functional interaction network. Organism: Homo sapiens.

CAPN1 acts on [activation, same complex, same reaction, shared input] JAK2.
CAPN1 acts on [activation, same complex, shared input] ITGB1.
CAPN1 acts on [activation] CRKL, HEL-S-105, MLC1, PIK3CA, PIK3R1, PTPN1, RAC1, RHOA, SPTAN1.
CAPN1 acts on [catalysis] CDH1, FLG, HTT.
CAPN1 acts on and is inhibited (-) by [activation, inhibition, same complex, same reaction, shared input] CAST.
CAPN1 acts on and is inhibited (-) by [activation, inhibition] CDK4, PRKAR1A, PRKAR2A, PRKAR2B.
CAPN1 is functionally linked, without direction, to [catalysis, inhibition] CDK5R1.
CAPN1 is functionally linked, without direction, to [same complex, same reaction] CAPNS1, CAPNS2.
CAPN1 is functionally linked, without direction, to [same complex, shared input] ACTN1, ACTN3, VCL.
CAPN1 is functionally linked, without direction, to [same complex] BCAR1, CSK, DKFZP666O0110.
CAPN1 is functionally linked, without direction, to [same reaction] CAPN2, ITGA2B, ITGB3, MAPK3.
CAPN1 is functionally linked, without direction, to [shared input] NOLC1.